Copper Sulfate
Labeo rohita, Comparative Toxicogenomics Database, MeSH D019327

Copper Sulfate results in increased expression of mRNA:
- HSP70, IL1B, TNFA (PMID 38104743)

Copper Sulfate results in increased expression of protein:
- GOT1, GPT (PMID 38104743)

Copper Sulfate results in decreased expression of protein:
- ALPL (PMID 38104743)

Effects on cell and tissue processes:
- Copper Sulfate results in increased negative regulation of cholesterol biosynthetic process, in Body Regions (PMID 38104743)
- Copper Sulfate results in increased negative regulation of high-density lipoprotein particle clearance, in Body Regions (PMID 38104743)
- Copper Sulfate results in increased negative regulation of triglyceride biosynthetic process, in Body Regions (PMID 38104743)
- Copper Sulfate results in increased positive regulation of high-density lipoprotein particle clearance, in Body Regions (PMID 38104743)
